Caption: Rhamnolipid production in Pseudomonas. The synthesis pathway for rhamnolipids is indicated while the details for metabolic pathway of glucose and synthesis of Acyl-CoA are not provided. RhlA, RhlB and RhlC are three enzymes essential for rhamnolipid synthesis
Paper: Microbial production of rhamnolipids: opportunities, challenges and strategies. Huiqing Chong, et al. Microb Cell Fact. 2017;16:137. PMC5544971, F1
Pathway figure: Rhamnolipid production in Pseudomonas
